Organism: Xylella fastidiosa (strain M12)

Sub-pathway: dimethylallyl diphosphate from (2E)-4-hydroxy-3-methylbutenyl diphosphate
Step 1 of 1: 4-hydroxy-3-methylbut-2-enyl diphosphate reductase, gene ispH (Xfasm12_1576), UniProt B0U3Q7, EC 1.17.7.4
  isopentenyl diphosphate + 2 oxidized [2Fe-2S]-[ferredoxin] + H2O = (2E)-4-hydroxy-3-methylbut-2-enyl diphosphate + 2 reduced [2Fe-2S]-[ferredoxin] + 2 H(+) [RHEA:24488]
  dimethylallyl diphosphate + 2 oxidized [2Fe-2S]-[ferredoxin] + H2O = (2E)-4-hydroxy-3-methylbut-2-enyl diphosphate + 2 reduced [2Fe-2S]-[ferredoxin] + 2 H(+) [RHEA:24825]
  Cofactors: [4Fe-4S] cluster
  Function: Catalyzes the conversion of 1-hydroxy-2-methyl-2-(E)-butenyl 4-diphosphate (HMBPP) into a mixture of isopentenyl diphosphate (IPP) and dimethylallyl diphosphate (DMAPP). Acts in the terminal step of the DOXP/MEP pathway for isoprenoid precursor biosynthesis.
  Evidence for the pathway: by sequence model

Pathway: dimethylallyl diphosphate biosynthesis (isoprenoid biosynthesis) in Xylella fastidiosa (strain M12).
